Scheme of appoptosin-mediated apoptotic pathway in neurodegeneration
Appoptosin is a Novel Pro-Apoptotic Protein and Mediates Cell Death in Neurodegeneration. Han Zhang, et al. J Neurosci. 2012 Oct 31;32(44):15565-15576. PMC3509748, F9

Scheme of appoptosin-mediated apoptotic pathway in neurodegeneration. Appoptosin is synthesized in the cytoplasm and then transported to the mitochondria. A part of appoptosin can interact with APP and thus is retained in the cytoplasm. Appoptosin mediates transport of δ-ALA across the mitochondria membrane for heme synthesis. Upon neurotoxic insults, the levels of appoptosin are increased for more heme synthesis. Excessive heme, especially free heme, causes overproduction of ROS and cell toxicity and apoptosis, finally leading to neurodegeneration.
